MNXR121603: reaction in the MetaNetX namespace

Reaction: propanoyl-CoA + glyoxylate + H2O = H(+) + (2R,3S)-3-methylmalate + CoA
Mass and charge balanced.
Compounds:
- propanoyl-CoA (MNXM1364266; chebi:57392), C24H36N7O17P3S, charge -4, SMILES CCC(=O)SCCNC(=O)CCNC(=O)[C@H](O)C(C)(C)COP(=O)([O-])OP(=O)([O-])OC[C@H]1O[C@@H](N2C=NC3=C2N=CN=C3N)[C@H](O)[C@@H]1OP(=O)([O-])[O-]
- glyoxylate (MNXM69; chebi:36655), C2HO3, charge -1, SMILES O=CC(=O)[O-]
- H2O (WATER; mnx:WATER), H2O, charge 0, SMILES [H]O[H]
- H(+) (MNXM1; mnx:PROTON), H, charge 1, SMILES [H+]
- (2R,3S)-3-methylmalate (MNXM725944; chebi:58511), C5H6O5, charge -2, SMILES C[C@H](C(=O)[O-])[C@@H](O)C(=O)[O-]
- CoA (MNXM727276; chebi:57287), C21H32N7O16P3S, charge -4, SMILES CC(C)(COP(=O)([O-])OP(=O)([O-])OC[C@H]1O[C@@H](N2C=NC3=C2N=CN=C3N)[C@H](O)[C@@H]1OP(=O)([O-])[O-])[C@@H](O)C(=O)NCCC(=O)NCCS
EC numbers: 2.3.3

The same reaction in each source database:
- MetaCyc RXN-18333: propanoyl-CoA + H2O + glyoxylate => (2R,3S)-3-methylmalate + coenzyme A + H+
- Rhea 47628: propanoyl-CoA + glyoxylate + H2O = 3-methylmalate + CoA + H(+)
- ModelSEED rxn47372: H2O + Glyoxalate + Propionyl-CoA = CoA + H+ + beta-erythro-methylmalate
